Dexetimide (USAN/INN)
KEGG drug D03711
Also called: (+)-Benzetimide

## Properties
- Formula: C23H26N2O2
- Exact mass: 362.1994
- Mol weight: 362.4647

## Efficacy
- Antiparkinsonian, Muscarinic acetylcholine receptor antagonist

## Pathways of the targets
- Neuroactive ligand-receptor interaction (hsa04080)
- Cholinergic synapse (hsa04725)

## Class
- Neuropsychiatric agent
- DG01491  Muscarinic cholinergic receptor antagonist
- DG01745  Anticholinergic antiparkinson agent
- DG01967  Antiparkinson agent
- DG01745  Anticholinergic antiparkinson agent

## Classification
- Anatomical Therapeutic Chemical (ATC) classification > N NERVOUS SYSTEM > N04 ANTI-PARKINSON DRUGS > N04A ANTICHOLINERGIC AGENTS > N04AA Tertiary amines > N04AA08 Dexetimide
- Drug groups > Neuropsychiatric agent > DG01491  Muscarinic cholinergic receptor antagonist > DG01745  Anticholinergic antiparkinson agent > DG00856  Dexetimide
- Drug groups > Neuropsychiatric agent > DG01967  Antiparkinson agent > DG01745  Anticholinergic antiparkinson agent > DG00856  Dexetimide
- Target-based classification of drugs > G Protein-coupled receptors > Rhodopsin family > Acetylcholine (muscarinic) > CHRM

## Comment
- ATC code: N04AA08
- Chemical structure group: DG00856

## Cross-references
- CAS: 21888-98-2
- PubChem: 17397802
- LigandBox: D03711
- NIKKAJI: J11.153H
